Compound: 2',6'-Dimethoxy-4'-hydroxyacetophenone
KEGG compound C10684

Properties
Formula: C10H12O4
Exact mass: 196.0736
Mol weight: 196.20

Cross-references
CAS: 13246-14-5
PubChem: 12867
KNApSAcK: C00002695
NIKKAJI: J455.937A
